Air Pollutants (part 12 of 72)
Homo sapiens, Comparative Toxicogenomics Database, MeSH D000393

- [Smoke results in increased abundance of Air Pollutants] which results in increased expression of CHD9NB mRNA (PMID 38245732)
- [Air Pollutants results in increased abundance of Ozone] which affects the expression of CHFR mRNA (PMID 35430440)
- [Air Pollutants results in increased abundance of [Acrolein co-treated with methacrylaldehyde co-treated with alpha-pinene co-treated with Ozone]] which results in increased expression of CHI3L1 mRNA (PMID 32699268)
- [Air Pollutants results in increased abundance of Particulate Matter analog] which results in increased expression of CHI3L1 mRNA (PMID 38156290)
- [Air Pollutants results in increased abundance of Particulate Matter] which results in increased expression of CHI3L1 mRNA (PMID 38156290)
- [Air Pollutants results in increased abundance of Particulate Matter] which results in increased expression of CHIAP2 mRNA (PMID 37586242)
- [Air Pollutants results in increased abundance of Ozone] which affects the expression of CHIC2 mRNA (PMID 35430440)
- [Air Pollutants results in increased abundance of Particulate Matter analog] which results in increased expression of CHIC2 mRNA (PMID 38156290)
- [Air Pollutants results in increased abundance of Particulate Matter] which results in decreased expression of CHIC2 mRNA (PMID 37586242)
- [Air Pollutants results in increased abundance of Particulate Matter] which results in increased expression of CHIC2 mRNA (PMID 38156290)
- [[Coal results in increased abundance of Smoke] which results in increased abundance of Air Pollutants] which results in decreased expression of CHM mRNA (PMID 26468118)
- [Air Pollutants results in increased abundance of Ozone] which affects the expression of CHMP2B mRNA (PMID 35430440)
- [Air Pollutants results in increased abundance of Particulate Matter] which results in decreased expression of CHMP2B mRNA (PMID 37586242)
- [Air Pollutants results in increased abundance of Particulate Matter] which results in decreased expression of CHMP5 mRNA (PMID 37586242)
- [Air Pollutants results in increased abundance of [Acrolein co-treated with methacrylaldehyde co-treated with alpha-pinene co-treated with Ozone]] which results in increased oxidation of CHMP7 mRNA (PMID 32699268)
- [Air Pollutants results in increased abundance of [Acrolein co-treated with methacrylaldehyde co-treated with alpha-pinene co-treated with Ozone]] which results in increased oxidation of CHN1 mRNA (PMID 32699268)
- [Air Pollutants results in increased abundance of Particulate Matter] which results in decreased expression of CHN1 mRNA (PMID 37586242)
- [Air Pollutants results in increased abundance of [Acrolein co-treated with methacrylaldehyde co-treated with alpha-pinene co-treated with Ozone]] which results in decreased expression of CHORDC1 mRNA (PMID 32699268)
- [Smoke results in increased abundance of Air Pollutants] which results in decreased expression of CHP2 mRNA (PMID 38245732)
- [Air Pollutants results in increased abundance of Particulate Matter] which results in increased expression of CHPF mRNA (PMID 37586242)
- [Air Pollutants results in increased abundance of Ozone] which affects the expression of CHPF2 mRNA (PMID 35430440)
- [Smoke results in increased abundance of Air Pollutants] which results in decreased expression of CHRFAM7A mRNA (PMID 38245732)
- [Air Pollutants results in increased abundance of Ozone] which affects the expression of CHRNA10 mRNA (PMID 35430440)
- [Air Pollutants results in increased abundance of Ozone] which affects the expression of CHRNE mRNA (PMID 35430440)
- [Air Pollutants results in increased abundance of Particulate Matter] which results in increased expression of CHRNE mRNA (PMID 37586242)
- [Air Pollutants results in increased abundance of Particulate Matter analog] which results in decreased expression of CHST12 mRNA (PMID 38156290)
- [Air Pollutants results in increased abundance of Particulate Matter] which results in decreased expression of CHST12 mRNA (PMID 38156290)
- [Air Pollutants results in increased abundance of Particulate Matter] which results in decreased expression of CHST14 mRNA (PMID 38156290)
- [Air Pollutants results in increased abundance of Ozone] which results in increased expression of CHST15 mRNA (PMID 26035830)
- [Smoke results in increased abundance of Air Pollutants] which results in decreased expression of CHST4 mRNA (PMID 38245732)
- [Air Pollutants results in increased abundance of Vehicle Emissions] which results in increased expression of CHST6 mRNA (PMID 26039251)
- [Air Pollutants results in increased abundance of Particulate Matter] which results in decreased expression of CHST7 mRNA (PMID 37586242)
- [Air Pollutants results in increased abundance of Particulate Matter] which results in decreased expression of CHSY1 mRNA (PMID 37586242)
- [Air Pollutants results in increased abundance of Particulate Matter] which results in decreased expression of CHSY3 mRNA (PMID 37586242)
- [Air Pollutants results in increased abundance of [Acrolein co-treated with methacrylaldehyde co-treated with alpha-pinene co-treated with Ozone]] which results in increased expression of CHTF18 mRNA (PMID 32699268)
- [Smoke results in increased abundance of Air Pollutants] which results in increased expression of CHTOP mRNA (PMID 38245732)
- [Air Pollutants results in increased abundance of Particulate Matter] which results in decreased expression of CHUK mRNA (PMID 37586242)
- [MIR149 mRNA affects the susceptibility to [Air Pollutants results in increased abundance of Particulate Matter]] which results in decreased expression of CHUK protein (PMID 34331613)
- [TAB2 mRNA affects the susceptibility to [Air Pollutants results in increased abundance of Particulate Matter]] which results in increased expression of CHUK protein (PMID 34331613)
- [Smoke results in increased abundance of Air Pollutants] which results in decreased expression of CHURC1-FNTB mRNA (PMID 38245732)
- [Air Pollutants results in increased abundance of Particulate Matter] which results in decreased expression of CIAO2A mRNA (PMID 37586242)
- [Air Pollutants results in increased abundance of [Acrolein co-treated with methacrylaldehyde co-treated with alpha-pinene co-treated with Ozone]] which results in increased oxidation of CIAO3 mRNA (PMID 32699268)
- [Air Pollutants results in increased abundance of Particulate Matter] which results in decreased expression of CIB1 mRNA (PMID 38156290)
- [Smoke results in increased abundance of Air Pollutants] which results in increased expression of CIB1 mRNA (PMID 38245732)
- [Smoke results in increased abundance of Air Pollutants] which results in increased expression of CIBAR2 mRNA (PMID 38245732)
- [Air Pollutants results in increased abundance of Ozone] which affects the expression of CIC mRNA (PMID 35430440)
- [Air Pollutants results in increased abundance of Particulate Matter] which results in increased expression of CIITA mRNA (PMID 37586242)
- [Smoke results in increased abundance of Air Pollutants] which results in increased expression of CIMAP1B mRNA (PMID 38245732)
- [Smoke results in increased abundance of Air Pollutants] which results in increased expression of CIMAP3 mRNA (PMID 38245732)
- [Smoke results in increased abundance of Air Pollutants] which results in increased expression of CIMIP1 mRNA (PMID 38245732)
- [Smoke results in increased abundance of Air Pollutants] which results in increased expression of CIMIP2B mRNA (PMID 38245732)
- [Air Pollutants results in increased abundance of Soot] which results in increased methylation of CIMIP2C (PMID 28843141)
- [Smoke results in increased abundance of Air Pollutants] which results in increased expression of CIMIP2C mRNA (PMID 38245732)
- [Smoke results in increased abundance of Air Pollutants] which results in increased expression of CIMIP5 mRNA (PMID 38245732)
- [Smoke results in increased abundance of Air Pollutants] which results in increased expression of CIMIP6 mRNA (PMID 38245732)
- [Air Pollutants results in increased abundance of Particulate Matter] which results in decreased expression of CIP2A mRNA (PMID 37586242)
- [Smoke results in increased abundance of Air Pollutants] which results in increased expression of CIPC mRNA (PMID 38245732)
- [Air Pollutants results in increased abundance of Particulate Matter] which results in decreased expression of CISD1 mRNA (PMID 37586242)
- [Air Pollutants results in increased abundance of Particulate Matter] which results in decreased expression of CIT mRNA (PMID 38156290)
- [Air Pollutants results in increased abundance of Particulate Matter analog] which results in decreased expression of CITED2 mRNA (PMID 38156290)
- [Air Pollutants results in increased abundance of Particulate Matter] which results in decreased expression of CITED2 mRNA (PMID 38156290)
- [Air Pollutants results in increased abundance of Ozone] which affects the expression of CITED4 mRNA (PMID 35430440)
- [Air Pollutants results in increased abundance of Particulate Matter] which results in increased expression of CITED4 mRNA (PMID 37586242)
- [Air Pollutants results in increased abundance of [Acrolein co-treated with methacrylaldehyde co-treated with alpha-pinene co-treated with Ozone]] which results in increased expression of and results in increased oxidation of CIZ1 mRNA (PMID 32699268)
- [Air Pollutants results in increased abundance of Particulate Matter] which results in decreased expression of CKAP2L mRNA (PMID 37586242)
- [Air Pollutants results in increased abundance of [Acrolein co-treated with methacrylaldehyde co-treated with alpha-pinene co-treated with Ozone]] which results in increased oxidation of CKAP5 mRNA (PMID 32699268)
- [Air Pollutants results in increased abundance of Particulate Matter analog] which results in decreased expression of CKB mRNA (PMID 38156290)
- [Air Pollutants results in increased abundance of Particulate Matter] which results in decreased expression of CKB mRNA (PMID 38156290)
- [Smoke results in increased abundance of Air Pollutants] which results in increased expression of CKB mRNA (PMID 38245732)
- [Smoke results in increased abundance of Air Pollutants] which results in decreased expression of CKLF mRNA (PMID 38245732)
- [Air Pollutants results in increased abundance of Particulate Matter] which results in decreased expression of CKMT1A mRNA (PMID 38156290)
- [Air Pollutants results in increased abundance of Particulate Matter] which results in decreased expression of CKMT1B mRNA (PMID 38156290)
- [Air Pollutants results in increased abundance of Particulate Matter] which results in decreased expression of CKS1B mRNA (PMID 37586242)
- [Air Pollutants results in increased abundance of Particulate Matter] which results in decreased expression of CKS2 mRNA (PMID 37586242, 38156290)
- [Air Pollutants results in increased abundance of [Acrolein co-treated with methacrylaldehyde co-treated with alpha-pinene co-treated with Ozone]] which results in increased oxidation of CLASP1 mRNA (PMID 32699268)
- [Air Pollutants results in increased abundance of [Acrolein co-treated with methacrylaldehyde co-treated with alpha-pinene co-treated with Ozone]] which results in increased expression of and results in increased oxidation of CLASRP mRNA (PMID 32699268)
- [Air Pollutants results in increased abundance of Ozone] which affects the expression of CLASRP mRNA (PMID 35430440)
- [Air Pollutants results in increased abundance of Ozone] which affects the expression of CLC mRNA (PMID 35430440)
- [[Coal results in increased abundance of Smoke] which results in increased abundance of Air Pollutants] which results in increased expression of CLCA1 mRNA (PMID 26468118)
- [Air Pollutants results in increased abundance of Particulate Matter analog] which results in decreased expression of CLCA2 mRNA (PMID 38156290)
- [Air Pollutants results in increased abundance of Particulate Matter] which results in decreased expression of CLCA2 mRNA (PMID 38156290)
- [Air Pollutants results in increased abundance of Ozone] which affects the expression of CLCC1 mRNA (PMID 35430440)
- [Air Pollutants results in increased abundance of Particulate Matter] which results in increased expression of CLCF1 mRNA (PMID 38156290)
- [Air Pollutants results in increased abundance of [Acrolein co-treated with methacrylaldehyde co-treated with alpha-pinene co-treated with Ozone]] which results in increased oxidation of CLCN3 mRNA (PMID 32699268)
- [Air Pollutants results in increased abundance of [Acrolein co-treated with methacrylaldehyde co-treated with alpha-pinene co-treated with Ozone]] which results in decreased expression of and results in increased oxidation of CLCN7 mRNA (PMID 32699268)
- [Air Pollutants results in increased abundance of Ozone] which affects the expression of CLCN7 mRNA (PMID 35430440)
- [Air Pollutants results in increased abundance of Particulate Matter analog] which results in increased expression of CLDN1 mRNA (PMID 38156290)
- [Air Pollutants results in increased abundance of Particulate Matter] which results in increased expression of CLDN1 mRNA (PMID 38156290)
- [Smoke results in increased abundance of Air Pollutants] which results in decreased expression of CLDN1 mRNA (PMID 38245732)
- [Air Pollutants results in increased abundance of [Acrolein co-treated with methacrylaldehyde co-treated with alpha-pinene co-treated with Ozone]] which results in increased expression of CLDN11 mRNA (PMID 32699268)
- [Air Pollutants results in increased abundance of [Acrolein co-treated with methacrylaldehyde co-treated with alpha-pinene co-treated with Ozone]] which results in increased expression of CLDN12 mRNA (PMID 32699268)
- [Air Pollutants results in increased abundance of Particulate Matter] which results in increased expression of CLDN15 mRNA (PMID 35653832, 38156290)
- [Air Pollutants results in increased abundance of Particulate Matter] which results in increased expression of CLDN18 mRNA (PMID 37586242)
- [Air Pollutants results in increased abundance of Particulate Matter] which results in increased expression of CLDN3 mRNA (PMID 37586242)
- [Smoke results in increased abundance of Air Pollutants] which results in increased expression of CLDN3 mRNA (PMID 38245732)
- [Air Pollutants results in increased abundance of Particulate Matter analog] which results in increased expression of CLDN4 mRNA (PMID 38156290)
- [Air Pollutants results in increased abundance of Particulate Matter] which results in increased expression of CLDN4 mRNA (PMID 38156290)
- [Smoke results in increased abundance of Air Pollutants] which results in increased expression of CLDN4 mRNA (PMID 38245732)
- [Air Pollutants results in increased abundance of Particulate Matter] which results in decreased expression of CLDN5 mRNA (PMID 38200189)
- [Air Pollutants results in increased abundance of Ozone] which affects the expression of CLDN9 mRNA (PMID 35430440)
- [Air Pollutants results in increased abundance of [Acrolein co-treated with methacrylaldehyde co-treated with alpha-pinene co-treated with Ozone]] which results in decreased expression of and results in increased oxidation of CLDND1 mRNA (PMID 32699268)
- [Air Pollutants results in increased abundance of Particulate Matter] which results in increased expression of CLDND1 mRNA (PMID 35653832)
- [Air Pollutants results in increased abundance of Ozone] which affects the expression of CLEC18A mRNA (PMID 35430440)
- [Air Pollutants results in increased abundance of Ozone] which affects the expression of CLEC18C mRNA (PMID 35430440)
- [Air Pollutants results in increased abundance of Ozone] which affects the expression of CLEC2B mRNA (PMID 35430440)
- [Air Pollutants results in increased abundance of Particulate Matter] which results in decreased expression of CLEC2B mRNA (PMID 37586242)
- [Air Pollutants results in increased abundance of Particulate Matter] which results in increased expression of CLEC2D mRNA (PMID 38156290)
- [Air Pollutants results in increased abundance of Particulate Matter] which results in increased expression of CLEC7A mRNA (PMID 37586242)
- [Air Pollutants results in increased abundance of Particulate Matter analog] which results in increased expression of CLGN mRNA (PMID 38156290)
- [Air Pollutants results in increased abundance of Particulate Matter] which results in decreased expression of CLGN mRNA (PMID 37586242)
- [Air Pollutants results in increased abundance of Particulate Matter] which results in increased expression of CLGN mRNA (PMID 38156290)
- [Air Pollutants results in increased abundance of Particulate Matter analog] which results in increased expression of CLHC1 mRNA (PMID 38156290)
- [Air Pollutants results in increased abundance of Particulate Matter] which results in increased expression of CLHC1 mRNA (PMID 38156290)
- [Smoke results in increased abundance of Air Pollutants] which results in decreased expression of CLIC2 mRNA (PMID 38245732)
- [Air Pollutants results in increased abundance of Particulate Matter analog] which results in decreased expression of CLIC3 mRNA (PMID 38156290)
- [Air Pollutants results in increased abundance of Particulate Matter] which results in decreased expression of CLIC3 mRNA (PMID 38156290)
- [Smoke results in increased abundance of Air Pollutants] which results in decreased expression of CLIC3 mRNA (PMID 38245732)
- [Smoke results in increased abundance of Air Pollutants] which results in decreased expression of CLIC4 mRNA (PMID 38245732)
- [Air Pollutants results in increased abundance of Ozone] which affects the expression of CLINT1 mRNA (PMID 35430440)
- [Air Pollutants results in increased abundance of [Acrolein co-treated with methacrylaldehyde co-treated with alpha-pinene co-treated with Ozone]] which results in increased oxidation of CLIP1 mRNA (PMID 32699268)
- [Air Pollutants results in increased abundance of Particulate Matter analog] which results in decreased expression of CLIP3 mRNA (PMID 38156290)
- [Air Pollutants results in increased abundance of Particulate Matter] which results in decreased expression of CLIP3 mRNA (PMID 38156290)
- [Air Pollutants results in increased abundance of [Acrolein co-treated with methacrylaldehyde co-treated with alpha-pinene co-treated with Ozone]] which results in increased oxidation of CLIP4 mRNA (PMID 32699268)
- [Air Pollutants results in increased abundance of Particulate Matter] which results in increased expression of CLIP4 mRNA (PMID 38156290)
- [Air Pollutants results in increased abundance of [Acrolein co-treated with methacrylaldehyde co-treated with alpha-pinene co-treated with Ozone]] which results in decreased expression of and results in increased oxidation of CLK1 mRNA (PMID 32699268)
- [Air Pollutants results in increased abundance of Ozone] which affects the expression of CLK1 mRNA (PMID 35430440)
- [Smoke results in increased abundance of Air Pollutants] which results in increased expression of CLK1 mRNA (PMID 38245732)
- [Air Pollutants results in increased abundance of Particulate Matter] which results in increased expression of CLK3 mRNA (PMID 37586242)
- [Air Pollutants results in increased abundance of [Acrolein co-treated with methacrylaldehyde co-treated with alpha-pinene co-treated with Ozone]] which results in increased oxidation of CLK4 mRNA (PMID 32699268)
- [Air Pollutants results in increased abundance of Particulate Matter] which results in decreased expression of CLMN mRNA (PMID 38156290)
- [[Coal results in increased abundance of Smoke] which results in increased abundance of Air Pollutants] which results in increased expression of CLMN mRNA (PMID 26468118)
- [Air Pollutants results in increased abundance of [Acrolein co-treated with methacrylaldehyde co-treated with alpha-pinene co-treated with Ozone]] which results in increased oxidation of CLMP mRNA (PMID 32699268)
- [Air Pollutants results in increased abundance of Particulate Matter analog] which results in increased expression of CLMP mRNA (PMID 38156290)
- [Air Pollutants results in increased abundance of Particulate Matter] which results in decreased expression of CLMP mRNA (PMID 37586242)
- [Air Pollutants results in increased abundance of [Acrolein co-treated with methacrylaldehyde co-treated with alpha-pinene co-treated with Ozone]] which results in increased expression of and results in increased oxidation of CLN3 mRNA (PMID 32699268)
- [Air Pollutants results in increased abundance of Ozone] which affects the expression of CLN3 mRNA (PMID 35430440)
- [Air Pollutants results in increased abundance of Ozone] which affects the expression of CLN5 mRNA (PMID 35430440)
- [Air Pollutants results in increased abundance of Particulate Matter] which results in decreased expression of CLN5 mRNA (PMID 37586242)
- [Air Pollutants results in increased abundance of [Acrolein co-treated with methacrylaldehyde co-treated with alpha-pinene co-treated with Ozone]] which results in increased expression of CLOCK mRNA (PMID 32699268)
- [Air Pollutants results in increased abundance of Particulate Matter] which results in decreased expression of CLOCK mRNA (PMID 37586242)
- [Air Pollutants results in increased abundance of [Acrolein co-treated with methacrylaldehyde co-treated with alpha-pinene co-treated with Ozone]] which results in increased oxidation of CLPB mRNA (PMID 32699268)
- [Air Pollutants results in increased abundance of [Acrolein co-treated with methacrylaldehyde co-treated with alpha-pinene co-treated with Ozone]] which results in increased oxidation of CLPP mRNA (PMID 32699268)
- [Air Pollutants results in increased abundance of [Acrolein co-treated with methacrylaldehyde co-treated with alpha-pinene co-treated with Ozone]] which results in increased oxidation of CLPTM1 mRNA (PMID 32699268)
- [Smoke results in increased abundance of Air Pollutants] which results in increased expression of CLPTM1 mRNA (PMID 38245732)
- [Air Pollutants results in increased abundance of Particulate Matter] which results in decreased expression of CLPX mRNA (PMID 37586242)
- [Air Pollutants results in increased abundance of Particulate Matter analog] which results in decreased expression of CLTB mRNA (PMID 38156290)
- [Air Pollutants results in increased abundance of Particulate Matter] which results in increased expression of CLTB mRNA (PMID 34015297)
- [Smoke results in increased abundance of Air Pollutants] which results in increased expression of CLTC mRNA (PMID 38245732)
- [Air Pollutants results in increased abundance of [Acrolein co-treated with methacrylaldehyde co-treated with alpha-pinene co-treated with Ozone]] which results in decreased expression of CLTCL1 mRNA (PMID 32699268)
- [Air Pollutants results in increased abundance of Particulate Matter] which affects the expression of CLTCL1 mRNA (PMID 35248564)
- [Air Pollutants results in increased abundance of Particulate Matter] which results in decreased expression of CLU mRNA (PMID 38200189)
- [Smoke results in increased abundance of Air Pollutants] which results in increased expression of CLU mRNA (PMID 38245732)
- [Smoke results in increased abundance of Air Pollutants] which results in increased expression of CLUAP1 mRNA (PMID 38245732)
- [Air Pollutants results in increased abundance of [Acrolein co-treated with methacrylaldehyde co-treated with alpha-pinene co-treated with Ozone]] which results in decreased expression of CLUH mRNA (PMID 32699268)
- [Smoke results in increased abundance of Air Pollutants] which results in increased expression of CLXN mRNA (PMID 38245732)
- [Air Pollutants results in increased abundance of Nitrogen Dioxide] which affects the methylation of CLYBL gene (PMID 38723642)
- [Air Pollutants results in increased abundance of Particulate Matter] which affects the methylation of CLYBL gene (PMID 38723642)
- [Air Pollutants results in increased abundance of Particulate Matter] which results in decreased expression of CMC1 mRNA (PMID 37586242)
- [Air Pollutants results in increased abundance of Ozone] which affects the expression of CMIP mRNA (PMID 35430440)
- [Air Pollutants results in increased abundance of Ozone] which affects the expression of CMKLR1 mRNA (PMID 35430440)
- [Air Pollutants results in increased abundance of Particulate Matter] which results in decreased expression of CMPK1 mRNA (PMID 37586242)
- [Air Pollutants results in increased abundance of Particulate Matter] which results in increased expression of CMSS1 mRNA (PMID 38156290)
- [Air Pollutants results in increased abundance of Ozone] which affects the expression of CMTM2 mRNA (PMID 35430440)
- [Air Pollutants results in increased abundance of Ozone] which affects the expression of CMTM3 mRNA (PMID 35430440)
- [[Coal results in increased abundance of Smoke] which results in increased abundance of Air Pollutants] which results in decreased expression of CMTM4 mRNA (PMID 26468118)
- [Air Pollutants results in increased abundance of Particulate Matter] which results in decreased expression of CMTM5 mRNA (PMID 38200189)
- [Air Pollutants results in increased abundance of Ozone] which affects the expression of CMTM6 mRNA (PMID 35430440)
- [Air Pollutants results in increased abundance of Particulate Matter analog] which results in increased expression of CMTR2 mRNA (PMID 38156290)
- [Air Pollutants results in increased abundance of Particulate Matter] which results in decreased expression of CMTR2 mRNA (PMID 37586242)
- [Air Pollutants results in increased abundance of Particulate Matter] which results in increased expression of CMTR2 mRNA (PMID 38156290)
- [Air Pollutants results in increased abundance of Ozone] which affects the expression of CNBP mRNA (PMID 35430440)
- [Air Pollutants results in increased abundance of Particulate Matter] which results in decreased expression of CNBP mRNA (PMID 37586242)
- [Smoke results in increased abundance of Air Pollutants] which results in increased expression of CNDP2 mRNA (PMID 38245732)
- [Air Pollutants results in increased abundance of Particulate Matter] which results in decreased expression of CNEP1R1 mRNA (PMID 37586242)
- [Air Pollutants results in increased abundance of Particulate Matter] which results in decreased expression of CNFN mRNA (PMID 38156290)
- [Air Pollutants results in increased abundance of Particulate Matter] which results in increased expression of CNFN mRNA (PMID 37586242)
- [Air Pollutants results in increased abundance of Ozone] which affects the expression of CNIH1 mRNA (PMID 35430440)
- [Air Pollutants results in increased abundance of Particulate Matter] which results in decreased expression of CNIH1 mRNA (PMID 37586242)
- [[Coal results in increased abundance of Smoke] which results in increased abundance of Air Pollutants] which results in decreased expression of CNIH1 mRNA (PMID 26468118)
- [Air Pollutants results in increased abundance of Ozone] which affects the expression of CNIH2 mRNA (PMID 35430440)
- [Air Pollutants results in increased abundance of Particulate Matter analog] which results in decreased expression of CNIH2 mRNA (PMID 38156290)
- [Air Pollutants results in increased abundance of Particulate Matter] which results in decreased expression of CNIH2 mRNA (PMID 38156290)
- [Smoke results in increased abundance of Air Pollutants] which results in increased expression of CNIH2 mRNA (PMID 38245732)
- [Smoke results in increased abundance of Air Pollutants] which results in decreased expression of CNIH4 mRNA (PMID 38245732)
- [Air Pollutants results in increased abundance of Particulate Matter analog] which results in decreased expression of CNN2 mRNA (PMID 38156290)
- [Air Pollutants results in increased abundance of Particulate Matter] which results in decreased expression of CNN2 mRNA (PMID 38156290)
- [Air Pollutants results in increased abundance of Particulate Matter] which results in decreased expression of CNN3 mRNA (PMID 37586242)
- [Air Pollutants results in increased abundance of Ozone] which affects the expression of CNNM3 mRNA (PMID 35430440)
- [Air Pollutants results in increased abundance of Particulate Matter] which results in increased expression of CNOT3 mRNA (PMID 37586242)
- [Air Pollutants results in increased abundance of Particulate Matter] which results in decreased expression of CNOT6 mRNA (PMID 37586242)
- [Air Pollutants results in increased abundance of Particulate Matter] which results in decreased expression of CNOT7 mRNA (PMID 37586242)
- [[Coal results in increased abundance of Smoke] which results in increased abundance of Air Pollutants] which results in decreased expression of CNOT7 mRNA (PMID 26468118)
- [Air Pollutants results in increased abundance of [Acrolein co-treated with methacrylaldehyde co-treated with alpha-pinene co-treated with Ozone]] which results in increased oxidation of CNOT8 mRNA (PMID 32699268)
- [Air Pollutants results in increased abundance of Ozone] which affects the expression of CNOT9 mRNA (PMID 35430440)
- [Air Pollutants results in increased abundance of [Acrolein co-treated with methacrylaldehyde co-treated with alpha-pinene co-treated with Ozone]] which results in increased oxidation of CNP mRNA (PMID 32699268)
- [Air Pollutants results in increased abundance of Particulate Matter] which results in increased expression of CNPPD1 mRNA (PMID 38200189)
- [Smoke results in increased abundance of Air Pollutants] which results in increased expression of CNPPD1 mRNA (PMID 38245732)
- [Air Pollutants results in increased abundance of Ozone] which affects the expression of CNPY2 mRNA (PMID 35430440)
- [Air Pollutants results in increased abundance of Particulate Matter] which results in decreased expression of CNPY4 mRNA (PMID 38156290)
- [Air Pollutants results in increased abundance of Particulate Matter analog] which results in decreased expression of CNR1 mRNA (PMID 38156290)
- [Air Pollutants results in increased abundance of Particulate Matter] which results in decreased expression of CNR1 mRNA (PMID 38156290)
